3-chlorocatechol degradation in Cupriavidus pinatubonensis (strain JMP 134 / LMG 1197) (Cupriavidus necator (strain JMP 134))

Class: Aromatic compound metabolism

Member: Chlorocatechol 1,2-dioxygenase, gene tfdC (Reut_D6466), UniProt P0A396, EC 1.13.11.-
  3,5-dichlorocatechol + O2 = (2E,4E)-2,4-dichloromuconate + 2 H(+) [RHEA:48572]
  3-chlorocatechol + O2 = (2E,4Z)-2-chloromuconate + 2 H(+) [RHEA:48568]
  3,4-dichlorocatechol + O2 = (2Z,4Z)-2,3-dichloromuconate + 2 H(+) [RHEA:48980]
  3,6-dichlorocatechol + O2 = (2E,4E)-2,5-dichloromuconate + H(+) [RHEA:35055]
  3,4,6-trichlorocatechol + O2 = (2Z,4E)-2,3,5-trichloromuconate + H(+) [RHEA:51880]
  Cofactors: Fe(3+)
  Function: Chlorocatechol 1,2-dioxygenase that catalyzes a key step in the degradation of chlorinated benzenes, a process that proceeds via chlorocatechol intermediates. Displays broad substrate specificity. Preferentially cleaves 3-chlorocatechol and 3,4-dichlorocatechol, but shows lower activity on 3,5-dichlorocatechol, 3,6-dichlorocatechol and 3,4,6-trichlorocatechol, in vitro.
  Evidence for the pathway: by similarity
Member: Chloromuconate cycloisomerase, gene tfdDI (Reut_D6465), UniProt P05404, EC 5.5.1.7
  2-[(2R)-2-chloro-2,5-dihydro-5-oxofuryl]acetate = 3-chloro-cis,cis-muconate + H(+) [RHEA:11032]
  Cofactors: Mn(2+)
Member: Chloromuconate cycloisomerase, gene tfdDII (Reut_D6474), UniProt P42428, EC 5.5.1.7
  2-[(2R)-2-chloro-2,5-dihydro-5-oxofuryl]acetate = 3-chloro-cis,cis-muconate + H(+) [RHEA:11032]
  Cofactors: Mn(2+)
Member: Carboxymethylenebutenolidase 1, gene tfdEI (Reut_D6464), UniProt P27136, EC 3.1.1.45
  2-(5-oxo-2,5-dihydrofuran-2-ylidene)acetate + H2O = 4-oxohex-2-enedioate + H(+) [RHEA:12372]
Member: Carboxymethylenebutenolidase 2, gene tfdEII (Reut_D6472), UniProt P94136, EC 3.1.1.45
  2-(5-oxo-2,5-dihydrofuran-2-ylidene)acetate + H2O = 4-oxohex-2-enedioate + H(+) [RHEA:12372]
  Function: Ring cleavage of cyclic ester dienelactone to produce maleylacetate.
Member: Maleylacetate reductase 1, gene tfdFI (Reut_D6463), UniProt P27137, EC 1.3.1.32
  3-oxoadipate + NAD(+) = maleylacetate + NADH + H(+) [RHEA:16981]
  3-oxoadipate + NADP(+) = maleylacetate + NADPH + H(+) [RHEA:16985]
Member: Maleylacetate reductase 2, gene tfdFII (Reut_D6471), UniProt P94135, EC 1.3.1.32
  3-oxoadipate + NAD(+) = maleylacetate + NADH + H(+) [RHEA:16981]
  3-oxoadipate + NADP(+) = maleylacetate + NADPH + H(+) [RHEA:16985]
  Regulation: Inhibited by p-chloromercuribenzoate and by 3-oxoadipate, and, in a temperature-dependent manner, by manganese.
  Function: Plays a major role in the degradation of chloroaromatic compounds by channeling maleylacetate and some of its substituted derivatives into the 3-oxoadipate pathway. This enzyme converts maleylacetate and 2-chloromaleylacetate with similar efficiencies. NADH is preferred to NADPH as the cosubstrate.
